Crosstalk between benign non-immune cells and cancer cells
Benign non-immune cells in tumor microenvironment. Shaowen Liu, et al. Front Immunol. 2025;16(NA). PMC12003390, F1

Crosstalk between benign non-immune cells and cancer cells. CAFs secret TGF-β to promote ECM deposition and blocking TGF-β effectively inhibits this procession. Besides, CAFs-derived MMPS contribute to ECM degradation. IL-6 secreted from CAFs promotes the release of SOCS3 and various pro-tumor molecules via JAK/STAT, MAPK and PI3K pathway. Tumor-derived VEGF promotes EC proliferation and neovascularization. Adipocytes release FFAs to supply energy for tumor survival and stored as triglycerides and cholesterol esters in tumor cells. Moreover, adipocytes secret IL-6 and leptin to enhance tumor invasion and metastasis via PI3K/AKT and JAK/STAT3 pathway. CXCL8-derived from adipocytes upregulates PD-L1 expression on tumors. Tumor cells release CXCL12 to attract SCs to the tumor cite by binding to CXCR4/7 and SCs produce IL-6, collectively weakening pain signaling. Overproduced Wnt5a promotes the EMT of cancer cells via STAT3 signaling pathway. PCs-derived LIF inhibits tumor angiogenesis via Src/P53 signaling pathway

Candidate Homo sapiens genes, from OCR of the figure and alias matching: WNT5A, STAT3, SRC, LIF, CXCL12, CXCR4, CXCL8, PC
